Organisms with evidence: Citrus x paradisi
Source: PlantCyc 17.0

Steps:
1. UDP-α-D-glucose + kaempferol => kaempferol 3-O-β-D-glucoside + UDP + H+ (EC 2.4.1.91)
   enzyme: kaempferol 3-O-glucosyltransferase [Rosa hybrid cultivar], encoded by UF3GT2. Note: A cDNA library derived from young, colored leaves of Rosa hybrid cultivar was employed to identify potential flavonol 3-O-glucosyltransferases using UF3GT fragments from Gentiana as a template. The resulting cDNA was recombinantly expressed in yeast and studied with regard to molecular function and biochemical properties. The recombinant flavonol 3-O-glucosyltransferase (UF3GT2) demonstrated a strict substrate affinity towards flavonol aglycones such as quercetin (100% relative activity), myricetin (43%) and kaempferol (42%) and did not glucosylate anthocyanins. The formed 3-O-glucosides, i.e. quercetin-3-glucoside, kaempferol-3-glucoside and myricetin 3-O-glucoside have been found in various rose cultivars. UF3GT2 transcripts were found especially at stage 3 of flower development (sepals open and petals are pink) and were co-expressed along with flavonol synthase indicating their involvement in flower pigmentation processes. Phylogenetic analysis also pointed towards an early gene duplication from UF3GT1 (anthocyanidin 3-O-glucosyltransferase; Rosa hybrid cultivar) before speciation.
   enzyme: kaempferol 3-O-glucosyltransferase [Citrus x paradisi], encoded by F3OGT; inhibited by Cu2+, diacetyl, tetranitromethane, UDP (allosteric), 2,4-dinitrobenzenesulfonyl chloride, 5,5'-dithio-bis-2-nitrobenzoate, 1-fluoro-2,4-dinitrobenzene, Fe2+, Zn2+, N-bromosuccinimide, diethylpyrocarbonate; evidence: PMID 19733370. Note: A flavonol glucosyltransferase in Citrus paradise was identified and cloned using primers of a homologue glucosyltransferase from Citrus sinensis. The cDNA was expressed in Escherichia coli and shown to encode a flavonol 3-O-glucosyltransferase (F3OGT) with affinity towards the flavonol aglycones quercetin, kaempferol and myricetin catalyzing the formation of the corresponding 3-O-glucosides, i.e. quercetin-3-glucoside, kaempferol-3-glucoside and myricetin 3-O-glucoside. All other tested substrates, i.e. flavanone, dihydroflavonols, flavone, isoflavone and anthocyanidine were not accepted. The flavonol 3-O-glucosyltransferase regiospecifically glucosylated the flavonol 3-O position of ring C but was shown to depend in enzyme activity on the hydroxylation pattern of the B-ring. O-methylated flavonols (B-ring) were not accepted at all and the hydroxyl 3',4'-position (quercetin) was favored over both 4' (kaempferol) and 3',4',5'-position (myricetin). Quercetin was preferred under non-limiting substrate conditions whereas the enzyme exhibited the highest enzyme efficiency (Kcat/Km) towards kaempferol indicating a more efficient substrate binding at the active site than the other tested flavonols. Using inhibitors which are known to modify certain amino acids the importance of cysteine, histidine, arginine, tryptophan, and tyrosine residues for enzymatic activity was emphasized.
   enzyme: UDP-glucose:kaempferol 3-O-beta-D-glucosyltransferase [Citrus x paradisi], encoded by FGT; evidence: PMID 19733370. Note: A cDNA clone was isolated from Citrus x paradisi. The cDNA encoded a protein that is 96% homologous to C.sinensis FGT. The enzyme catalyzed the glycosylation of flavonol aglycones a quercetin, kaempferol and myricetin. This enzyme does not glucosylate the anthocyanadin, cyanidin unlike many FGT's isolated from other species.
   enzyme: flavonol 3-O-glucosyltransferase [Arabidopsis thaliana], encoded by UGT73B2 (AT4G34135); evidence: PMID 14697269. Note: The cDNA encoding a flavonol 3-O-glucosyltransferase (AtGT-1) was isolated from Arabidopsis thaliana. Its molecular function of attaching glucose to the 3-O-position of the C-ring was confirmed as recombinant protein expressed in E. coli. However, although the enzyme preferred to glucosylate the 3-O-position of flavonols such as kaempferol, quercetin and isorhamnetin, flavonoids missing the 3-hydroxyl group such as the flavanones eriodictyol and naringenin or the flavones luteolin and apigenin were glucosylated with high efficiency at the 7-O-position of the A-ring. In contrary to the reported substrate specificity of this enzyme another author reported the characterization of an enzyme encoded by the same locus (At4g34135) that has been specific for the 7-O-position (A-ring) of flavonols, flavanones and flavones but also had a lower affinity to glucosylate the 3-O-position (C-ring) of kaempferol and quercetin, eventually also forming the flavonol 3,5-diglucosides. The reversed position preference of the two reported enzymes originating from the same locus remains to be validated but may reflect the low substrate specificity of that glucosyltransferase (UGT73B2). Additional information: The Arabidopsis locus At4g34135 consists of two splice variants (At4g34135.1 and At4g34135.2)
   enzyme: flavonol 3-O-glucosyltransferase [Pisum sativum], gene not recorded; inhibited by UDP (allosteric), UDP; evidence: PMID 160697, 6462109. Note: Glucosyltransferases involved in the production of flavonol triglucoside have been identified in crude enzyme extracts from Pisum sativum seedlings. It could be shown that three different glucosyltransferases are involved in the sequential glucosylation of flavonol aglycones such as kaempferol, quercetin and myrecitin. The partially purified kaempferol 3-O-glucosyltransferase accepted only flavonol aglycones forming the corresponding flavonol 3-O-monoglucoside but was unable to glucosylate resultant mono- or diglucoside. Although the enzyme could use TDP-glucose, UDP-glucose was the preferred donor with a threefold higher rate of glucose incorporation.
2. quercetin + UDP-α-D-glucose => UDP + quercetin-3-O-β-D-glucoside + H+ (EC 2.4.1.91)
   enzyme: flavonol 3-O-glucosyltransferase [Lotus japonicus], encoded by LjContig00222g0010297, Lj3g0021326, LjContig00155g0000309, LjContig00155g0013494, Lj4g0025345, Lj1g0007161, LjContig00155g0015810, Lj4g0004361, Lj6g0021042, LjContig00155g0015949, Lj1g0010913, Lj4g0013360, LjContig00155g0014724, LjContig00155g0003088, Lj2g0010208, Lj5g0002064
   enzyme: Glyma.02G104600 [Glycine max], encoded by Glyma.02G104600
   enzyme: Glyma.02G105300 [Glycine max], encoded by Glyma.02G105300
   enzyme: quercetin 3-O-glucosyltransferase [Arabidopsis thaliana], encoded by UGT73B4 (AT2G15490), UGT71D1 (AT2G29730), UGT73B3 (AT4G34131), UGT89B1 (AT1G73880), UGT76E2 (AT5G59590), UGT76E1 (AT5G59580), UGT71C3 (AT1G07260), UGT71C4 (AT1G07250), UGT88A1 (AT3G16520), UGT71B5 (AT4G15280), UGT72B3 (AT1G01420), UGT76E12 (AT3G46660), UGT78D3 (AT5G17030), UGT76E11 (AT3G46670), UGT71B8 (AT3G21800), UGT73B5 (AT2G15480), UGT71C5 (AT1G07240), UGT71C2 (AT2G29740)
   enzyme: quercetin-3-O-glucosyltransferase [Allium cepa], encoded by UGT73G1; evidence: PMID 14568073. Note: A flavonol glucosyltransferase was isolated from the epidermis of yellow onions (Allium cepa) recombinantly expressed in Escherichia coli and biochemically characterized with regard to molecular function and catalytic properties. The quercetin-O-glucosyltransferase (UGT73G1) catalyzed the transglucosylation of a wider spectrum of flavonoids but expressing high regiospecificity towards the positions C-3 (C-ring), C-7 (A-ring) and C-4' (B-ring) forming mono- and diglucosides in the process. Within the scope of compounds tested and using quercetin as substrate the monoglucosides quercetin 4'-O-glucoside, quercetin-3-glucoside and quercetin 7-O-glucoside were formed together with the diglucosides quercetin 3,4'-O-diglucoside and quercetin 3,7-O-diglucoside. Quercetin-3-O-glucoside and quercetin 3,4'-O-diglucoside were the main products indicating the involvement of UGT73G1 in the biosynthesis of the predominant flavonol glucosides which occur in onion. The molecular weight of the protein determined by SDS-PAGE was between 52 and 54 kDa but was not further specified. When the recombinant UGT73G1 was incubated with quercetin-3-glucoside the main product was quercetin 3,4'-O-diglucoside and the minor product quercetin 3,7-O-diglucoside indicating that quercetin-3-glucoside is the major intermediate for the biosynthesis of both diglucosides.
   enzyme: Glyma.12G058302 [Glycine max], encoded by Glyma.12G058302
   enzyme: Glyma.06G206700 [Glycine max], encoded by Glyma.06G206700
   enzyme: Glyma.11G134300 [Glycine max], encoded by Glyma.11G134300
   enzyme: quercetin 3-O-glucosyltransferase [Fagopyrum esculentum], gene not recorded (protein flavonoid 3-O-glucosyltransferase). Note: The formation of quercetin-3-glucoside from quercetin is catalyzed by the quercetin 3-O-glucosyltransferase which has been isolated from cotyledons of Fagopyrum esculentum (buckwheat). The enzyme was purified to homogeneity and characterized with regard to molecular function and catalytic properties. Quercetin 3-O-glucosyltransferase of buckwheat was very specific towards quercetin and UDP-α-D-glucose but also accepted with low efficiency kaempferol (15.2%) and apigenin (14.9%). The disproportional distribution of rutin in the leaves (very high in upper epidermis and lower in mesophyll and lower epidermis) versus the more consistent activity of quercetin 3-O-glucosyltransferase among all tissues of the leaves indicates that the enzyme functions in the precursor production of quercetin-3-glucoside for rutin biosynthesis especially in the upper epidermis. The quercetin 3-O-glucosyltransferase (Q-3-O-GT) activity mirrored the rutin accumulation observed in the various developmental phases during cotyledon growth. The activity of Q-3-O-GT rose with rutin accumulation and quickly decreased after rutin reached its peak emphasizing its role in rutin biosynthesis
   enzyme: quercetin 3-O-glucosyltransferase [Dimorphandra mollis], gene not recorded (protein flavonoid 3-O-glucosyltransferase). Note: Quercetin 3-O-glucosyltransferase, the enzyme catalyzing the 3-O-glucosylation of quercetin to yield quercetin-3-glucoside was isolated and partially purified from leaves of Dimorphandra mollis (fava d'anta or faveiro), a tree which belongs in the Fabaceae family and grows in the Brazilian savannah (cerrado). Under salt, drought or flood stress the concentration of quercetin, quercetin-3-glucoside and rutin increased along with the corresponding enzyme activities, i.e. quercetin 3-O-glucosyltransferase which was twice as high under flood stress compared to the control.
   enzyme: quercetin 3-O-glucosyltransferase [Rosa hybrid cultivar], encoded by UF3GT2. Note: A cDNA library derived from young, colored leaves of Rosa hybrid cultivar was employed to identify potential flavonol 3-O-glucosyltransferases using UF3GT fragments from Gentiana as a template. The resulting cDNA was recombinantly expressed in yeast and studied with regard to molecular function and biochemical properties. The recombinant flavonol 3-O-glucosyltransferase (UF3GT2) demonstrated a strict substrate affinity towards flavonol aglycones such as quercetin (100% relative activity), myricetin (43%) and kaempferol (42%) and did not glucosylate anthocyanins. The formed 3-O-glucosides, i.e. quercetin-3-glucoside, kaempferol-3-glucoside and myricetin 3-O-glucoside have been found in various rose cultivars. UF3GT2 transcripts were found especially at stage 3 of flower development (sepals open and petals are pink) and were co-expressed along with flavonol synthase indicating their involvement in flower pigmentation processes. Phylogenetic analysis also pointed towards an early gene duplication from UF3GT1 (anthocyanidin 3-O-glucosyltransferase; Rosa hybrid cultivar) before speciation.
   enzyme: quercetin 3-O-glucosyltransferase [Citrus x paradisi], encoded by F3OGT; inhibited by Fe2+, tetranitromethane, 2,4-dinitrobenzenesulfonyl chloride, diacetyl, 5,5'-dithio-bis-2-nitrobenzoate, 1-fluoro-2,4-dinitrobenzene, UDP (allosteric), Zn2+, Cu2+, N-bromosuccinimide, diethylpyrocarbonate; evidence: PMID 19733370. Note: A flavonol glucosyltransferase in Citrus paradise was identified and cloned using primers of a homologue glucosyltransferase from Citrus sinensis. The cDNA was expressed in Escherichia coli and shown to encode a flavonol 3-O-glucosyltransferase (F3OGT) with affinity towards the flavonol aglycones quercetin, kaempferol and myricetin catalyzing the formation of the corresponding 3-O-glucosides, i.e. quercetin-3-glucoside, kaempferol-3-glucoside and myricetin 3-O-glucoside. All other tested substrates, i.e. flavanone, dihydroflavonols, flavone, isoflavone and anthocyanidine were not accepted. The flavonol 3-O-glucosyltransferase regiospecifically glucosylated the flavonol 3-O position of ring C but was shown to depend in enzyme activity on the hydroxylation pattern of the B-ring. O-methylated flavonols (B-ring) were not accepted at all and the hydroxyl 3',4'-position (quercetin) was favored over both 4' (kaempferol) and 3',4',5'-position (myricetin). Quercetin was preferred under non-limiting substrate conditions whereas the enzyme exhibited the highest enzyme efficiency (Kcat/Km) towards kaempferol indicating a more efficient substrate binding at the active site than the other tested flavonols. Using inhibitors which are known to modify certain amino acids the importance of cysteine, histidine, arginine, tryptophan, and tyrosine residues for enzymatic activity was emphasized.
   enzyme: Glyma.02G104800 [Glycine max], encoded by Glyma.02G104800
   enzyme: UDP-glucose:quercetin 3-O-beta-D-glucosyltransferase [Citrus x paradisi], encoded by FGT; evidence: PMID 19733370. Note: A cDNA clone was isolated from Citrus x paradisi. The cDNA encoded a protein that is 96% homologous to C.sinensis FGT. The enzyme catalyzed the glycosylation of flavonol aglycones a quercetin, kaempferol and myricetin. This enzyme does not glucosylate the anthocyanadin, cyanidin unlike many FGT's isolated from other species.
   enzyme: Glyma.03G187600 [Glycine max], encoded by Glyma.03G187600
   enzyme: Glyma.U031524 [Glycine max], encoded by Glyma.U031524
   enzyme: Glyma.14G046500 [Glycine max], encoded by Glyma.14G046500
   enzyme: Glyma.01G067100 [Glycine max], encoded by Glyma.01G067100
   enzyme: quercetin 3-O-glucosyltransferase [Arabidopsis thaliana], encoded by UGT78D2 (AT5G17050); evidence: PMID 15807784, 17277900. Note: The At5g17050 gene has been found to encode a flavonoid 3-O-glucosyltransferase in Arabidopsis thaliana introducing a glucose group to the 3-position of the flavonoid C-ring. The gene was induced in response to plants overexpressing the PAP1 gene encoding an MYB transcription factor. Homozygote mutants bearing T-DNA insertions of the gene did not produce the protein and were found to contain significantly less anthocyanins than the wild type. The molecular function was confirmed by expressing recombinant proteins in E. coli. The enzyme accepted both anthocyanidins (cyanidin, pelargonidin and delphinidin) and flavonols (kaempferol, quercetin and myricetin) and converted them to the corresponding 3-O-glucosides. The enzyme also accepted flavonoids which have not been found in Arabidopsis (delphinidin, myricetin). The molecular function of At5g17050 as flavonoid/anthocyanin 3-O-glucosyltransferase was confirmed using the anthocyaninless1 (anl1) mutant of Arabidopsis which showed a dramatic loss of glucosylated anthocyanin. The gene At5g17050 was expressed in all tissues investigated such as rosette leaves, stems, flower buds and roots.
   enzyme: flavonol 3-O-glucosyltransferase [Arabidopsis thaliana], encoded by UGT73B2 (AT4G34135); evidence: PMID 14697269. Note: The cDNA encoding a flavonol 3-O-glucosyltransferase (AtGT-1) was isolated from Arabidopsis thaliana. Its molecular function of attaching glucose to the 3-O-position of the C-ring was confirmed as recombinant protein expressed in E. coli. However, although the enzyme preferred to glucosylate the 3-O-position of flavonols such as kaempferol, quercetin and isorhamnetin, flavonoids missing the 3-hydroxyl group such as the flavanones eriodictyol and naringenin or the flavones luteolin and apigenin were glucosylated with high efficiency at the 7-O-position of the A-ring. In contrary to the reported substrate specificity of this enzyme another author reported the characterization of an enzyme encoded by the same locus (At4g34135) that has been specific for the 7-O-position (A-ring) of flavonols, flavanones and flavones but also had a lower affinity to glucosylate the 3-O-position (C-ring) of kaempferol and quercetin, eventually also forming the flavonol 3,5-diglucosides. The reversed position preference of the two reported enzymes originating from the same locus remains to be validated but may reflect the low substrate specificity of that glucosyltransferase (UGT73B2). Additional information: The Arabidopsis locus At4g34135 consists of two splice variants (At4g34135.1 and At4g34135.2)
   enzyme: quercetin 3-O-glucosyltransferase [Arabidopsis thaliana], encoded by UGT73C6 (AT2G36790); evidence: PMID 12900416. Note: Using a functional genomics approach to identify candidate genes in mutant lines of Arabidopsis lacking the commonly found flavonol-3-O-rhamnoside-7-O-rhamnosides, the cDNA encoding UDP-glucose:flavonol-3-O-glycoside-7-O-glucosyltransferase (UGT73C6) was isolated from Arabidopsis thaliana. Its molecular function of attaching a glucosyl residue to the 7-O-position of the flavonols kaempferol, quercetin and their 3-O-glycoside derivatives was confirmed by expressing and characterizing the recombinant protein in E. coli. UGT73C6 expressed a 10 time higher specific activity towards kaempferol/quercetin 3-O-rhamnoside in comparison to the corresponding aglycones. The glycosylation pattern obtained from UGT78D1 mutants and the preference of the 7-O-glucosyltransferase (UGT73C6) for glycosides indicates that the 7-O-glucosylation is the second step in forming the predominant flavonol diglycosides (flavonol 3-O-rhamnoside-7-O-rhamnoside, flavonol 3-O-rhamnoside-7-O-glucoside) present in Arabidopsis.
   enzyme: quercetin 3-O-glucosyltransferase [Pisum sativum], gene not recorded; inhibited by UDP (allosteric); evidence: PMID 160697, 6462109. Note: Glucosyltransferases involved in the production of flavonol triglucoside have been identified in crude enzyme extracts from Pisum sativum seedlings. It could be shown that three different glucosyltransferases are involved in the sequential glucosylation of flavonol aglycones such as kaempferol, quercetin and myrecitin. The partially purified kaempferol 3-O-glucosyltransferase accepted only flavonol aglycones forming the corresponding flavonol 3-O-monoglucoside but was unable to glucosylate resultant mono- or diglucoside. Although the enzyme could use TDP-glucose, UDP-glucose was the preferred donor with a threefold higher rate of glucose incorporation.
   enzyme: Glyma.02G104700 [Glycine max], encoded by Glyma.02G104700
   enzyme: Glyma.09G128400 [Glycine max], encoded by Glyma.09G128400
   enzyme: quercetin-3-O-glucosyltransferase [Allium cepa], gene not recorded. Note: Enzyme activity of quercetin-3-O-glucosyltransferase catalyzing the formation of quercetin-3-glucoside from quercetin was found in crude extracts from onion bulks of various onion cultivars (cv) and characterized with regard to molecular and catalytic properties. Quercetin-3-O-glucoside was only a minor flavonol component of onions with an average of 0.8 mg/100 g fresh weight. The red onion had about 4.5 times that amount while the white cultivar contained only traces of that flavonol. Despite this finding, quercetin-3-O-glucosyltransferase activity (~1.2 nmol x mg protein^-1 x min^-1) was also found in white onion cultivars. The quercetin-3-O-glucosyltransferase of the yellow cultivar Sapporoki was used to specify its activity across the onion bulk. From outer scale 3 (3.83 nmol x mg protein^-1 x min^-1) to inner scale 6 (3.02 nmol x mg protein^-1 x min^-1) the glucosyltransferase activity was higher than in the first two outer scales (1.16 and 2.13 nmol x mg protein^-1 x min^-1, respectively) indicating an ongoing biosynthesis of quercetin-3-glucoside towards the center of the bulb.
   enzyme: quercetin 3-O-glucosyltransferase [Arabidopsis thaliana], encoded by UGT78D1 (AT1G30530); evidence: PMID 12900416. Note: Using a functional genomics approach to identify candidate genes in mutant lines of Arabidopsis lacking the commonly found flavonol-3-O-rhamnoside-7-O-rhamnosides, the cDNA encoding UDP-rhamnose:flavonol-3-O-rhamnosyltransferase (UGT78D1) was isolated from Arabidopsis thaliana. Its molecular function of attaching a rhamnosyl residue to the 3-O-position of the flavonols kaempferol and quercetin was confirmed by expressing and characterizing the recombinant protein in E. coli. The glycosylation pattern obtained from UGT78D1 mutants and the preference of the 7-O-glucosyltransferase (UGT73C6) for glycosides rather than flavonol aglycons indicates that the 3-O-rhamnosylation is the first step in forming the predominant flavonol diglycosides (flavonol 3-O-rhamnoside-7-O-rhamnoside, flavonol 3-O-rhamnoside-7-O-glucoside) present in Arabidopsis.
   enzyme: quercetin 3-O-glucosyltransferase [Arabidopsis thaliana], encoded by UGT73B1 (AT4G34138). Note: The Arabidopsis thaliana UGT73B1 gene was shown to encode a protein with glucosyltransferase activity. The enzyme was expressed in E. coli as a GST-fusion protein. The purified protein was assayed for its substrate specificity: the enzyme was shown to catalyze the glucosylation of the naturally-occuring 2-cis-abscisate, as well as its 'unnatural' counterpart (-)-ABA.
   enzyme: Glyma.16G176000 [Glycine max], encoded by Glyma.16G176000
   enzyme: quercetin 3-O-glucosyltransferase [Arabidopsis thaliana], encoded by UGT71B1 (AT3G21750); evidence: PMID 11641410. Note: UGT71B1 is a glucosyltransferase that can attach glucose to a number of hydroxylated phenolic compounds as well as quercetins [PMID 15352060] in vitro. To date, the subcellular location of this protein has not been identified and its biological role has not been established in vivo. Nevertheless, its in vitro ability to target gentisate, a derivative of salicylate, as well quercetin indicates that it could potentially play a role in plant defense [PMID 11641410, 15352060].
3. UDP-α-D-glucose + a flavonol => UDP + a flavonol-3-O-β-D-glucoside + H+ (EC 2.4.1.91)
   enzyme: Glyma.07G183200 [Glycine max], encoded by Glyma.07G183200
   enzyme: flavonol 3-O-glucosyltransferase [Lotus japonicus], encoded by Lj3g0009649, LjContig00081g0009728, Lj3g0021326, Lj3g0023543, LjContig00155g0000309, LjContig00155g0020028, LjContig00155g0013494, Lj1g0001290, LjContig00155g0015810, Lj6g0021042, LjContig00155g0015949, Lj6g0026933, LjContig00081g0028042, Lj1g0010913, Lj3g0019691, LjContig00155g0014724, LjContig00155g0003088, LjContig00141g0008391, Lj1g0027940, Lj2g0010208, Lj3g0015818, Lj6g0001903, Lj4g0027534, Lj4g0021591, Lj6g0027368, Lj5g0002064, Lj3g0003334, LjContig00155g0007092, LjContig00155g0005648
   enzyme: Glyma.15G058800 [Glycine max], encoded by Glyma.15G058800
   enzyme: Glyma.06G252566 [Glycine max], encoded by Glyma.06G252566
   enzyme: Glyma.09G082900 [Glycine max], encoded by Glyma.09G082900
   enzyme: Glyma.07G183400 [Glycine max], encoded by Glyma.07G183400
   enzyme: Glyma.06G206700 [Glycine max], encoded by Glyma.06G206700
   enzyme: Glyma.07G254600 [Glycine max], encoded by Glyma.07G254600
   enzyme: Glyma.08G066800 [Glycine max], encoded by Glyma.08G066800
   enzyme: Glyma.13G255800 [Glycine max], encoded by Glyma.13G255800
   enzyme: flavonol 3-O-glucosyltransferase [Rosa hybrid cultivar], encoded by UF3GT2. Note: A cDNA library derived from young, colored leaves of Rosa hybrid cultivar was employed to identify potential flavonol 3-O-glucosyltransferases using UF3GT fragments from Gentiana as a template. The resulting cDNA was recombinantly expressed in yeast and studied with regard to molecular function and biochemical properties. The recombinant flavonol 3-O-glucosyltransferase (UF3GT2) demonstrated a strict substrate affinity towards flavonol aglycones such as quercetin (100% relative activity), myricetin (43%) and kaempferol (42%) and did not glucosylate anthocyanins. The formed 3-O-glucosides, i.e. quercetin-3-glucoside, kaempferol-3-glucoside and myricetin 3-O-glucoside have been found in various rose cultivars. UF3GT2 transcripts were found especially at stage 3 of flower development (sepals open and petals are pink) and were co-expressed along with flavonol synthase indicating their involvement in flower pigmentation processes. Phylogenetic analysis also pointed towards an early gene duplication from UF3GT1 (anthocyanidin 3-O-glucosyltransferase; Rosa hybrid cultivar) before speciation.
   enzyme: flavonol 3-O-glucosyltransferase [Citrus x paradisi], encoded by F3OGT; evidence: PMID 19733370. Note: A flavonol glucosyltransferase in Citrus paradise was identified and cloned using primers of a homologue glucosyltransferase from Citrus sinensis. The cDNA was expressed in Escherichia coli and shown to encode a flavonol 3-O-glucosyltransferase (F3OGT) with affinity towards the flavonol aglycones quercetin, kaempferol and myricetin catalyzing the formation of the corresponding 3-O-glucosides, i.e. quercetin-3-glucoside, kaempferol-3-glucoside and myricetin 3-O-glucoside. All other tested substrates, i.e. flavanone, dihydroflavonols, flavone, isoflavone and anthocyanidine were not accepted. The flavonol 3-O-glucosyltransferase regiospecifically glucosylated the flavonol 3-O position of ring C but was shown to depend in enzyme activity on the hydroxylation pattern of the B-ring. O-methylated flavonols (B-ring) were not accepted at all and the hydroxyl 3',4'-position (quercetin) was favored over both 4' (kaempferol) and 3',4',5'-position (myricetin). Quercetin was preferred under non-limiting substrate conditions whereas the enzyme exhibited the highest enzyme efficiency (Kcat/Km) towards kaempferol indicating a more efficient substrate binding at the active site than the other tested flavonols. Using inhibitors which are known to modify certain amino acids the importance of cysteine, histidine, arginine, tryptophan, and tyrosine residues for enzymatic activity was emphasized.
   enzyme: Glyma.08G244800 [Glycine max], encoded by Glyma.08G244800
   enzyme: UDP-glucose:flavonol 3-O-D-glucosyltransferase [Citrus x paradisi], encoded by FGT; evidence: PMID 19733370. Note: A cDNA clone was isolated from Citrus x paradisi. The cDNA encoded a protein that is 96% homologous to C.sinensis FGT. The enzyme catalyzed the glycosylation of flavonol aglycones a quercetin, kaempferol and myricetin. This enzyme does not glucosylate the anthocyanadin, cyanidin unlike many FGT's isolated from other species.
   enzyme: Glyma.02G226000 [Glycine max], encoded by Glyma.02G226000
   enzyme: Glyma.08G348600 [Glycine max], encoded by Glyma.08G348600
   enzyme: Glyma.U031524 [Glycine max], encoded by Glyma.U031524
   enzyme: Glyma.02G309800 [Glycine max], encoded by Glyma.02G309800
   enzyme: Glyma.01G067100 [Glycine max], encoded by Glyma.01G067100
   enzyme: flavonol 3-O-glucosyltransferase [Arabidopsis thaliana], encoded by UGT73B2 (AT4G34135); evidence: PMID 14697269. Note: The cDNA encoding a flavonol 3-O-glucosyltransferase (AtGT-1) was isolated from Arabidopsis thaliana. Its molecular function of attaching glucose to the 3-O-position of the C-ring was confirmed as recombinant protein expressed in E. coli. However, although the enzyme preferred to glucosylate the 3-O-position of flavonols such as kaempferol, quercetin and isorhamnetin, flavonoids missing the 3-hydroxyl group such as the flavanones eriodictyol and naringenin or the flavones luteolin and apigenin were glucosylated with high efficiency at the 7-O-position of the A-ring. In contrary to the reported substrate specificity of this enzyme another author reported the characterization of an enzyme encoded by the same locus (At4g34135) that has been specific for the 7-O-position (A-ring) of flavonols, flavanones and flavones but also had a lower affinity to glucosylate the 3-O-position (C-ring) of kaempferol and quercetin, eventually also forming the flavonol 3,5-diglucosides. The reversed position preference of the two reported enzymes originating from the same locus remains to be validated but may reflect the low substrate specificity of that glucosyltransferase (UGT73B2). Additional information: The Arabidopsis locus At4g34135 consists of two splice variants (At4g34135.1 and At4g34135.2)
   enzyme: flavonol 3-O-glucosyltransferase [Pisum sativum], gene not recorded; inhibited by UDP (allosteric); evidence: PMID 160697, 6462109. Note: Glucosyltransferases involved in the production of flavonol triglucoside have been identified in crude enzyme extracts from Pisum sativum seedlings. It could be shown that three different glucosyltransferases are involved in the sequential glucosylation of flavonol aglycones such as kaempferol, quercetin and myrecitin. The partially purified kaempferol 3-O-glucosyltransferase accepted only flavonol aglycones forming the corresponding flavonol 3-O-monoglucoside but was unable to glucosylate resultant mono- or diglucoside. Although the enzyme could use TDP-glucose, UDP-glucose was the preferred donor with a threefold higher rate of glucose incorporation.
   enzyme: Glyma.U001500 [Glycine max], encoded by Glyma.U001500
   enzyme: Glyma.07G183300 [Glycine max], encoded by Glyma.07G183300
   enzyme: Glyma.18G265900 [Glycine max], encoded by Glyma.18G265900
   enzyme: Glyma.02G225850 [Glycine max], encoded by Glyma.02G225850
   enzyme: Glyma.18G266100 [Glycine max], encoded by Glyma.18G266100
   enzyme: Glyma.14G192800 [Glycine max], encoded by Glyma.14G192800
   enzyme: Glyma.08G244600 [Glycine max], encoded by Glyma.08G244600

Genes (94): UF3GT2, F3OGT, FGT, UGT73B2, LjContig00222g0010297, Glyma.02G104600, Glyma.02G105300, UGT73B4, UGT73G1, UGT71D1, Glyma.12G058302, Lj3g0021326, Glyma.06G206700, LjContig00155g0000309, LjContig00155g0013494, Glyma.11G134300, UGT73B3, Lj4g0025345, UGT89B1, Lj1g0007161, Glyma.02G104800, LjContig00155g0015810, Lj4g0004361, Lj6g0021042, UGT76E2, LjContig00155g0015949, Glyma.03G187600, Glyma.U031524, Lj1g0010913, Glyma.14G046500, Lj4g0013360, UGT76E1, UGT71C3, LjContig00155g0014724, UGT71C4, Glyma.01G067100, UGT78D2, LjContig00155g0003088, UGT88A1, UGT71B5, UGT72B3, UGT76E12, UGT78D3, UGT76E11, UGT73C6, Lj2g0010208, UGT71B8, Glyma.02G104700, UGT73B5, Glyma.09G128400, UGT71C5, UGT78D1, UGT73B1, Lj5g0002064, UGT71C2, Glyma.16G176000, UGT71B1, Glyma.07G183200, Lj3g0009649, Glyma.15G058800, LjContig00081g0009728, Glyma.06G252566, Glyma.09G082900, Glyma.07G183400, Lj3g0023543, Glyma.07G254600, LjContig00155g0020028, Glyma.08G066800, Lj1g0001290, Glyma.13G255800, Glyma.08G244800, Glyma.02G226000, Glyma.08G348600, Glyma.02G309800, Lj6g0026933, LjContig00081g0028042, Lj3g0019691, LjContig00141g0008391, Lj1g0027940, Lj3g0015818, Lj6g0001903, Glyma.U001500, Glyma.07G183300, Lj4g0027534, Glyma.18G265900, Lj4g0021591, Lj6g0027368, Glyma.02G225850, Glyma.18G266100, Glyma.14G192800, Lj3g0003334, LjContig00155g0007092, LjContig00155g0005648, Glyma.08G244600

Pathway name: flavonol glucosylation I

Identifier: PWY-6360
Pathway class: Flavonol Biosynthesis
Expected taxonomic range: Citrus
References: PMID 19733370, 10973093, 11042215

Summary:
Glucosylation is an important and regular modification reaction in plant metabolism. The attachment of sugar molecules enables several strategies; it is protective, stabilizing and adds properties such as solubility for transport of molecules. The glycosylation and its products aid in plant defense and stress tolerance [PMID 10973093]. In this pathway, we detail the glucosylation reactions that occur in Citrus plants, which accumulate high concentrations of flavonoids, particularly the characteristic flavanone and flavone glycosides. The glucosyltransferases (GT) are the enzymes that catalyze the formation of glycosides. They transfer a UDP-D-glucose to an acceptor molecule. The GT's involved in secondary metabolism are very diverse and share identity only with the sequence that contains the 'plant secondary product glucosyltransferase' (PSPG) box. This sequence is the UDP binding moiety of the protein. The 99 putative GT's in Arabodospis genome share identity only at the PSGB box region accounting for 30% and less sequence identity [PMID 11042215]. The Citrus GT depicted in the above pathway glycosylates the flavonol aglycones kaempferol, a quercetin, and myricetin [PMID 19733370].
